MNXR132757: D-amino-acid oxidase

Reaction: D-methionine + O2 + H2O = 4-methylsulfanyl-2-oxobutanoate + NH4(+) + H2O2
Mass and charge balanced.
Compounds:
- D-methionine (MNXM1275; chebi:57932), C5H11NO2S, charge 0, SMILES CSCC[C@@H]([NH3+])C(=O)[O-]
- O2 (MNXM735438; chebi:15379), O2, charge 0, SMILES O=O
- H2O (WATER; mnx:WATER), H2O, charge 0, SMILES [H]O[H]
- 4-methylsulfanyl-2-oxobutanoate (MNXM276; chebi:16723), C5H7O3S, charge -1, SMILES CSCCC(=O)C(=O)[O-]
- NH4(+) (MNXM729302; chebi:28938), H4N, charge 1, SMILES [H][N+]([H])([H])[H]
- H2O2 (MNXM732620; chebi:16240), H2O2, charge 0, SMILES [H]OO[H]
EC numbers: 1.4.3.3 (D-amino-acid oxidase)

The same reaction in each source database:
- Rhea 78207: D-methionine + O2 + H2O = 4-methylsulfanyl-2-oxobutanoate + H2O2 + NH4(+)
- SABIO-RK 6497: H2O + O2 + D-Methionine = NH3 + H2O2 + 4-Methylthio-2-oxobutanoate
